# Histamine metabolism and transport in neuron
KEGG network element N01912, Homo sapiens
Type: Reference

Definition
Histidine -- HDC -> Histamine(cyto) -- VMAT2 -> Histamine(vesicular) -> Histamine(extracellular) -- (SLC22A3,SLC29A4) -> Histamine(cyto) -- HNMT -> N-Methylhistamine

Steps
Step 1: Histidine (L-Histidine) is converted or moved to Histamine(cyto) (Histamine) by HDC.
Step 2: Histamine(cyto) is converted or moved to Histamine(vesicular) (Histamine) by VMAT2 (SLC18A2).
Step 3: Histamine(vesicular) leads to Histamine(extracellular) (Histamine).
Step 4: Histamine(extracellular) is converted or moved to Histamine(cyto) by (SLC22A3,SLC29A4).
Step 5: Histamine(cyto) is converted or moved to N-Methylhistamine by HNMT.

Metabolites
* L-Histidine (C00135)
* Histamine (C00388)
* N-Methylhistamine (C05127)

Genes
* HDC; histidine decarboxylase (GeneID 3067)
* SLC18A2; solute carrier family 18 member A2 (GeneID 6571)
* SLC22A3; solute carrier family 22 member 3 (GeneID 6581)
* SLC29A4; solute carrier family 29 member 4 (GeneID 222962)
* HNMT; histamine N-methyltransferase (GeneID 3176)

Network maps
* Neuroactive ligand signaling (nt06544)

References
* Schneider EH et al. Modulation of behavior by the histaminergic system: lessons from HDC-, H3R- and H4R-deficient mice. Neurosci Biobehav Rev 47:101-21 (2014) doi:10.1016/j.neubiorev.2014.07.020
* Yoshikawa T et al. Molecular mechanism of histamine clearance by primary human astrocytes. Glia 61:905-16 (2013) doi:10.1002/glia.22484
* Szukiewicz D. Histaminergic System Activity in the Central Nervous System: The Role in Neurodevelopmental and Neurodegenerative Disorders. Int J Mol Sci 25:ijms25189859 (2024) doi:10.3390/ijms25189859
